enabled by tubgcp3 Drer
Organism: Danio rerio
Type: Gene Ontology causal activity model

Activities:
1. activity of tubgcp3 [mutant phenotype: PMID 31178691]
   part of: neural retina development [PMID 31178691]

Gene products: tubgcp3